Organism: Homo sapiens
Modification: cleavage

Substrates and sites (the sources may list a subunit or partner of the modifying enzyme):
CFB: Thr25 [SIGNOR; PMID 26489954]; Arg259 [SIGNOR; PMID 26489954]

Enzyme: CFD
Protein name: Complement factor D